Kinetic measurements of one enzymatic reaction
Escherichia coli: aminobutyraldehyde dehydrogenase (EC 1.2.1.19), patD (P77674). Source: Crystal structure and kinetics identify Escherichia coli YdcW gene product as a medium-chain aldehyde dehydrogenase (PMID 15381418).
  - forward direction; recombinant; pH 7.7, 22 °C; concentration(Glycolaldehyde) 0 to 0.1 M, concentration(NADP+) 0.0005 M, Km(Glycolaldehyde) 0.0115 ± 0.003 M, Vmax 0.02667 ± 0.003333 s^-1, Vmax/Km(Glycolaldehyde) 2.333 M^-1 s^-1, concentration(unknown compound) 5e-07 to 1e-06 M
Escherichia coli: glycolaldehyde dehydrogenase (EC 1.2.1.21), aldA (P25553). Source: Involvement of lactaldehyde dehydrogenase in several metabolic pathways of Escherichia coli K12 (PMID 3308886).
  - forward direction; rate law Michaelis-Menten; pH 9.5, 25 °C; concentration(Glycolaldehyde) 0.001 M, Km(NADP+) 0.00625 M, Vmax 3.167e-05 mol s^-1 g^-1
Saccharomyces cerevisiae: aldehyde dehydrogenase (NADP+) (EC 1.2.1.4).
  - forward direction; rate law Michaelis-Menten; pH 7.7, 23 °C; concentration(NADP+) 6.5e-05 M, concentration(Mg2+) 0.015 M, concentration(Glycolaldehyde) 0 to 0.01 M, Km(Glycolaldehyde) 0.0022 M

Reaction: H2O + NADP+ + Glycolaldehyde <-> H+ + NADPH + Glycolate (SABIO-RK)